Organism: Homo sapiens

Ligands in cell-cell communication lists:
TGFB1 (Transforming growth factor beta-1 proprotein): listed by Cellinker (via LIANA)
TGFB2 (Transforming growth factor beta-2 proprotein): listed by Cellinker (via LIANA)
TGFB3 (Transforming growth factor beta-3 proprotein): listed by Cellinker (via LIANA)

Receptor: ACVR1+TGFBR1